# ArgR regulon

Organism: Staphylococcus saprophyticus subsp. saprophyticus ATCC 15305
Source: RegPrecise 3
Regulator type: Transcription factor
Regulation mode: repressor
Size: 12 genes in 5 operons
Method: comparative genomics reconstruction; positions are relative to the first gene's start codon

Regulated operons:
- rocD-argC-argJ-argB. Sites: AAGTGTAAAAATTCAA at -105 (score 3.8); ATTTATGAATATTAAT at -54 (score 4.5); ATGAATATTAATTCAT at -50 (score 5.2). Genes: rocD (SSP0220): ornithine aminotransferase; argC (SSP0221): N-acetylglutamate gamma-semialdehyde dehydrogenase; argJ (SSP0222): glutamate N-acetyltransferase; argB (SSP0223): N-acetylglutamate 5-phosphotransferase.
- cudT. Sites: ATGAATAAAGATACAT at -274 (score 4.9); TTATATAAATATTCAT at -167 (score 4.9); AGTTATAAAAATAAAT at -32 (score 4.2). Genes: cudT (SSP0193): choline transporter.
- artPQ-artPQ-artM. Sites: TTGAATATTATTTCGT at -57 (score 4.2); ATGTATAATAATGAAT at -37 (score 4.8). Genes: artPQ (SSP0936): Arginine ABC transporter, substrate-binding and permease protein; artPQ (SSP0937): Arginine ABC transporter, substrate-binding and permease protein; artM (SSP0938): Arginine ABC transporter, ATP-binding protein.
- argR-recN. Site: ATGTATAAATATTCGT at -33 (score 5.3). Genes: argR (SSP1234): arginine repressor; recN (SSP1235): DNA repair protein.
- argG-argH. Site: ATGcATAtTTATgtAT at -110 (score 4.5). Genes: argG (SSP1814): argininosuccinate synthase; argH (SSP1815): argininosuccinate lyase.

Biological process: Arginine biosynthesis; Arginine degradation
Effector: Arginine
Regulator family: ArgR
Regulator locus tag: SSP1234
Regulog: ArgR - Staphylococcaceae
